# Major porin and structural outer membrane porin OprF precursor Porin F (oprF, PA1777)

Organism: Pseudomonas aeruginosa PAO1
Location: Outer Membrane
General function: transport, adhesion of symbiont to host
Specific function: porin activity, calcium ion binding, complement component C3b binding

## Gene Ontology
Component: outer membrane; cell outer membrane; integral component of membrane
Function: porin activity; calcium ion binding; complement component C3b binding
Process: transport; adhesion of symbiont to host